# Progesterone-mediated oocyte maturation
KEGG reference pathway map04914
Class: Organismal Systems > Endocrine system

Xenopus oocytes are naturally arrested at G2 of meiosis I. Exposure to either insulin/IGF-1 or the steroid hormone progesterone breaks this arrest and induces resumption of the two meiotic division cycles and maturation of the oocyte into a mature, fertilizable egg. This process is termed oocyte maturation. The transition is accompanied by an increase in maturation promoting factor (MPF or Cdc2/cyclin B) which precedes germinal vesicle breakdown (GVBD). Most reports point towards the Mos-MEK1-ERK2 pathway [where ERK is an extracellular signal-related protein kinase, MEK is a MAPK/ERK kinase and Mos is a p42(MAPK) activator] and the polo-like kinase/CDC25 pathway as responsible for the activation of MPF in meiosis, most likely triggered by a decrease in cAMP.

[Interactions and regulation]
* SPDY activates CDK1 and CDK2.
* Progesterone activates PGR.
* PGR activates PIK3CA_B_D/PIK3R1_2_3 and JNK/P38.
* GNAI inhibits ADCY1 group (ADCY1, ADCY2, ADCY3, ADCY4, ADCY5, ADCY6, ADCY7, ADCY8, ADCY9).
* ADCY1 group is linked to PKA via 3',5'-Cyclic AMP.
* AURKA activates CPEB by phosphorylation.
* HSP90A activates MOS.
* MOS activates MAP2K1 by phosphorylation.
* MAP2K1 activates ERK by phosphorylation.
* ERK activates RPS6KA by phosphorylation.
* RPS6KA activates BUB1 by phosphorylation.
* RPS6KA inhibits PKMYT by phosphorylation.
* PKMYT inhibits CDK1 by phosphorylation.
* BUB1 acts indirectly on MAD1/MAD2/MAD2L2.
* MAD1/MAD2/MAD2L2 inhibits CDH1.
* CDH1 acts indirectly on APC1 group (APC1, APC2, APC3, APC4, APC5, APC6, APC7, APC8, APC10, APC11, APC12, APC13, APC15, APC16).
* PLK1 activates CDC25B/CDC25C/CDC25A by phosphorylation.
* CDC25B/CDC25C/CDC25A activates CDK1 by dephosphorylation.
* INS activates IGF1R.
* IGF1R acts indirectly on PIK3R1_2_3/PIK3CA_B_D and KRAS.
* PIK3R1_2_3/PIK3CA_B_D is linked to AKT via Phosphatidylinositol-3,4,5-trisphosphate/1-Phosphatidyl-1D-myo-inositol 3,4-bisphosphate.
* AKT activates PDE3B by phosphorylation.
* KRAS activates BRAF/RAF1/ARAF.
* IGF1 activates IGF1R.
* CCNB1 binds CDK1.

[Orthologs on the map]
* phosphatidylinositol-4,5-bisphosphate 3-kinase catalytic subunit alpha/beta/delta (PIK3CA_B_D, K00922) [EC 2.7.1.153]: human PIK3CA, PIK3CB, PIK3CD, PIK3CG
* cyclin-dependent kinase 1 (CDK1, CDC2, K02087) [EC 2.7.11.22, 2.7.11.23]: human CDK1
* checkpoint serine/threonine-protein kinase (BUB1, K02178) [EC 2.7.11.1]: human BUB1; budding yeast BUB1
* cyclin-dependent kinase 2 (CDK2, K02206) [EC 2.7.11.22]: human CDK2
* mitotic spindle assembly checkpoint protein MAD2 (MAD2, K02537): human MAD2L1; budding yeast MAD2
* cytoplasmic polyadenylation element-binding protein (CPEB, ORB, K02602): human CPEB2, CPEB3, CPEB1, CPEB4
* phosphoinositide-3-kinase regulatory subunit alpha/beta/delta (PIK3R1_2_3, K02649): human P3R3URF-PIK3R3, PIK3R5, PIK3R1, PIK3R2, PIK3R3
* anaphase-promoting complex subunit 1 (APC1, ANAPC1, K03348): human ANAPC1; budding yeast APC1
* anaphase-promoting complex subunit 2 (APC2, ANAPC2, K03349): human ANAPC2; budding yeast APC2
* anaphase-promoting complex subunit 3 (APC3, CDC27, K03350): human CDC27; budding yeast CDC27
* anaphase-promoting complex subunit 4 (APC4, ANAPC4, K03351): human ANAPC4; budding yeast APC4
* anaphase-promoting complex subunit 5 (APC5, ANAPC5, K03352): human ANAPC5; budding yeast APC5
* anaphase-promoting complex subunit 6 (APC6, CDC16, K03353): human CDC16; budding yeast CDC16
* anaphase-promoting complex subunit 7 (APC7, ANAPC7, K03354): human ANAPC7
* anaphase-promoting complex subunit 8 (APC8, CDC23, K03355): human CDC23; budding yeast CDC23
* anaphase-promoting complex subunit 10 (APC10, ANAPC10, K03357): human ANAPC10; budding yeast DOC1
* anaphase-promoting complex subunit 11 (APC11, ANAPC11, K03358): human ANAPC11; budding yeast APC11
* anaphase-promoting complex subunit 12 (APC12, CDC26, K03359): human CDC26; budding yeast CDC26
* cell division cycle 20-like protein 1, cofactor of APC complex (CDH1, FZR1, K03364): human FZR1; budding yeast CDH1
* molecular chaperone HtpG (HSP90A, htpG, K04079): human HSP90AA1, HSP90AB1; budding yeast HSC82, HSP82; E. coli htpG
* protein kinase A (PKA, K04345) [EC 2.7.11.11]: human PRKACA, PRKACB, PRKACG, PRKX; budding yeast TPK1, TPK3, TPK2
* B-Raf proto-oncogene serine/threonine-protein kinase (BRAF, K04365) [EC 2.7.11.1]: human BRAF
* RAF proto-oncogene serine/threonine-protein kinase (RAF1, K04366) [EC 2.7.11.1]: human RAF1
* proto-oncogene serine/threonine-protein kinase mos (MOS, K04367) [EC 2.7.11.1]: human MOS
* mitogen-activated protein kinase kinase 1 (MAP2K1, MEK1, K04368) [EC 2.7.12.2]: human MAP2K1
* mitogen-activated protein kinase 1/3 (ERK, MAPK1_3, K04371) [EC 2.7.11.24]: human MAPK1, MAPK3; budding yeast FUS3, KSS1
* ribosomal protein S6 kinase alpha-1/2/3/6 (RPS6KA, K04373) [EC 2.7.11.1]: human RPS6KA6, RPS6KA1, RPS6KA2, RPS6KA3
* mitogen-activated protein kinase 8/9/10 (c-Jun N-terminal kinase) (JNK, K04440) [EC 2.7.11.24]: human MAPK8, MAPK9, MAPK10
* p38 MAP kinase (P38, K04441) [EC 2.7.11.24]: human MAPK14, MAPK11, MAPK13, MAPK12; budding yeast HOG1
* RAC serine/threonine-protein kinase (AKT, K04456) [EC 2.7.11.1]: human AKT3, AKT1, AKT2
* insulin (INS, K04526): human INS
* guanine nucleotide-binding protein G(i) subunit alpha (GNAI, K04630): human GNAI1, GNAI2, GNAI3; budding yeast GPA2
* insulin-like growth factor 1 receptor (IGF1R, CD221, K05087) [EC 2.7.10.1]: human IGF1R
* insulin-like growth factor 1 (IGF1, K05459): human IGF1
* M-phase inducer phosphatase 2 (CDC25B, K05866) [EC 3.1.3.48]: human CDC25B
* M-phase inducer phosphatase 3 (CDC25C, K05867) [EC 3.1.3.48]: human CDC25C
* G2/mitotic-specific cyclin-B1 (CCNB1, K05868): human CCNB3, CCNB1, CCNB2
* cyclin-A (CCNA, K06627): human CCNA2, CCNA1
* polo-like kinase 1 (PLK1, K06631) [EC 2.7.11.21]: human PLK1
* membrane-associated tyrosine- and threonine-specific cdc2-inhibitory kinase (PKMYT, K06633) [EC 2.7.11.1]: human PKMYT1
* M-phase inducer phosphatase 1 (CDC25A, K06645) [EC 3.1.3.48]: human CDC25A
* mitotic spindle assembly checkpoint protein MAD1 (MAD1, K06679): human MAD1L1; budding yeast MAD1
* GTPase KRas (KRAS, KRAS2, K07827): human KRAS; budding yeast RAS2, RAS1
* adenylate cyclase 1 (ADCY1, K08041) [EC 4.6.1.1]: human ADCY1
* adenylate cyclase 2 (ADCY2, K08042) [EC 4.6.1.1]: human ADCY2
* adenylate cyclase 3 (ADCY3, K08043) [EC 4.6.1.1]: human ADCY3
* adenylate cyclase 4 (ADCY4, K08044) [EC 4.6.1.1]: human ADCY4
* adenylate cyclase 5 (ADCY5, K08045) [EC 4.6.1.1]: human ADCY5
* adenylate cyclase 6 (ADCY6, K08046) [EC 4.6.1.1]: human ADCY6
* adenylate cyclase 7 (ADCY7, K08047) [EC 4.6.1.1]: human ADCY7
* adenylate cyclase 8 (ADCY8, K08048) [EC 4.6.1.1]: human ADCY8
* adenylate cyclase 9 (ADCY9, K08049) [EC 4.6.1.1]: human ADCY9
* progesterone receptor (PGR, NR3C3, K08556): human PGR
* speedy (SPDY, RINGO, K08694): human SPDYE12, SPDYE2B, SPDYE18, SPDYE11, SPDYE16, SPDYE17, SPDYE13, SPDYE15, SPDYA, SPDYE1, SPDYC, SPDYE4, SPDYE3, SPDYE2, SPDYE21, SPDYE5, SPDYE14, SPDYE10, SPDYE9, SPDYE8, SPDYE6
* serine/threonine kinase 10 (STK10, LOK, K08837) [EC 2.7.11.1]: human STK10
* A-Raf proto-oncogene serine/threonine-protein kinase (ARAF, ARAF1, K08845) [EC 2.7.11.1]: human ARAF
* kinesin family member 22 (KIF22, K10403): human KIF22
* aurora kinase A (AURKA, K11481) [EC 2.7.11.1]: human AURKA
* anaphase-promoting complex subunit 13 (APC13, ANAPC13, K12456): human ANAPC13
* cGMP-inhibited 3',5'-cyclic phosphodiesterase B (PDE3B, K13296) [EC 3.1.4.17]: human PDE3A, PDE3B
* mitotic spindle assembly checkpoint protein MAD2B (MAD2L2, K13728): human MAD2L2
* G2/mitotic-specific cyclin-B2 (CCNB2, K21770): human CCNB2
* G2/mitotic-specific cyclin-B3 (CCNB3, K21771): human CCNB3
* anaphase-promoting complex subunit 15 (APC15, ANAPC15, K25228): human ANAPC15
* anaphase-promoting complex subunit 16 (APC16, ANAPC16, K25229): human ANAPC16

[Compounds]
* Progesterone (C00410)
* 3',5'-Cyclic AMP (C00575)
* Phosphatidylinositol-3,4,5-trisphosphate (C05981)
* 1-Phosphatidyl-1D-myo-inositol 3,4-bisphosphate (C11554)

[Related pathways]
* MAPK signaling pathway (map04010)
* Cell cycle (map04110)

[Cross-references]
* GO: 0001556

[References]
* Schmitt A and Nebreda AR. Signalling pathways in oocyte meiotic maturation. J Cell Sci 115:2457-9 (2002)
* Cato AC et al. Rapid actions of steroid receptors in cellular signaling pathways. Sci STKE 2002:RE9 (2002) doi:10.1126/stke.2002.138.re9
* Maller JL et al. The pathway of MAP kinase mediation of CSF arrest in Xenopus oocytes. Biol Cell 93:27-33 (2001) doi:10.1016/S0248-4900(01)01127-3
* Nebreda AR and Ferby I. Regulation of the meiotic cell cycle in oocytes. Curr Opin Cell Biol 12:666-75 (2000) doi:10.1016/S0955-0674(00)00150-2
* Ferrell JE Jr. Xenopus oocyte maturation: new lessons from a good egg.
* Andersen CB et al. Protein kinase B/Akt is essential for the insulin- but not progesterone-stimulated resumption of meiosis in Xenopus oocytes. Biochem J 369:227-38 (2003) doi:10.1042/BJ20021243
* Duckworth BC et al. G2 arrest in Xenopus oocytes depends on phosphorylation of cdc25 by protein kinase A. Proc Natl Acad Sci U S A 99:16794-9 (2002) doi:10.1073/pnas.222661299
* Abrieu A et al. The interplay between cyclin-B-Cdc2 kinase (MPF) and MAP kinase during maturation of oocytes. J Cell Sci 114:257-67 (2001)
* PubMed ids linked to this entry: 10497333, 11063930, 11148128, 11730319, 12045215, 12084906, 12374568, 12477927
